Organism: Mesorhizobium sp. BNC1
Source: RegPrecise 3
Regulator type: Transcription factor
Regulation mode: activator (repressor)
Size: 6 genes in 2 operons
Method: comparative genomics reconstruction; positions are relative to the first gene's start codon

Regulated operons:
- glnK-amtB. Site: TGCACATTTTTTGTTCA at -203 (score 4.7). Genes: glnK (Meso_3237): Nitrogen regulatory protein P-II; amtB (Meso_3236): Ammonium transporter.
- narK-nasD-nasE-nasA. Site: TGCCTAAGAAATAAACA at -325 (score 4.2). Genes: narK (Meso_1450): Nitrate/nitrite antiporter; nasD (Meso_1451): Nitrite reductase, large subunit (EC 1.7.1.4); nasE (Meso_1452): Nitrite reductase, small subunit (EC 1.7.1.4); nasA (Meso_1453): Assimilatory nitrate reductase, large subunit (EC:1.7.99.4).

Regulon: NtrC regulon
Biological process: Nitrogen assimilation
Effector: Phosphorylated NtrB, signal histidine kinase
Regulator family: Fis
Regulator locus tag: Meso_1618
Regulog: NtrC - Rhizobiales
